MNXR105490: ATP-binding Cassette (ABC)

Reaction: (9Z,12Z)-octadecadienoate [side 1] + H(+) [side 2] + ADP [side 2] + phosphate [side 2] = (9Z,12Z)-octadecadienoate [side 2] + ATP [side 2] + H2O [side 2]
Mass and charge balanced. Transport between compartments.
EC numbers: 3.A.1.211.1

The same reaction in each source database:
- BiGG r1518 (ATP-binding Cassette (ABC)): ADP C10H12N5O10P2 [cytosol] + H+ [cytosol] + Phosphate [cytosol] + Linoleic acid (all cis C18:2) n-6 [extracellular] = ATP C10H12N5O13P3 [cytosol] + H2O H2O [cytosol] + Linoleic acid (all cis C18:2) n-6 [cytosol]
- VMH r1518: Water [cytosol] + ATP [cytosol] + linoleate [cytosol] => h [cytosol] + ADP [cytosol] + hydrogenphosphate [cytosol] + linoleate [extracellular]
